agmatinase (Arginase 2, mitochondrial, ARGAH2, UniProt Q9ZPF5)

Organism: Arabidopsis thaliana
EC: 3.5.3.1
Copies in the complex: 2

Function:
Catalyzes the hydrolysis of L-arginine to urea and L-ornithine. The latter can be utilized in the urea cycle or as a precursor for the synthesis of both polyamines and proline (By similarity).

Reactions catalysed:
Agmatine + Water => Urea + Putrescine